Genomic network analysis showing the central role of genes related with cell cycle pathway
Portrait of DNA methylated genes predictive of poor prognosis in head and neck cancer and the implication for targeted therapy. Jessica Hier, et al. Sci Rep. 2021;11:10012. PMC8113272, F2

Genomic network analysis showing the central role of genes related with cell cycle pathway. Genes hypermethylated (circled in pink) from different studies were involved into common biological processes suggesting that they work together. PPI analysis pointed to external stimulus, such as DNA damage, UV stress, all-trans-retinoic acid that could activate a cellular signalization to epithelial-mesenchymal transition (EMT), adipogenesis, angiogenesis, immortality, cell growth, cell cycle and proliferation. Image done using the public repository SIGnaling Network Open Resource 2.0 (SIGNOR 2.0).

Text mining of the figure suggests these Homo sapiens genes: STX1A, POMC, YBX1, IFNB1, PIR, THRA, SMO, LRP6, F2RL1, F2R, TNN, GSK3B, MTA1, CTNND2, CSNK2A1, ADAM10, MCM3, MGMT, CTBP1, SALL4, TIMP3, RPL5, CD44, ATR, DNMT3A, NPM1, CAMKK2, CAMK2A, DAPK1, MDM2, MAPK1, PRKACA, IKBKB, NDN, SMARCB1, BECN1, CCNA1, TBX5, ASXL1, CCND1, CDK4, PBRM1, RUNX1, SOX9, TBX3, TWIST1, RXRB, MYC, RXRA, ZEB1, TP53, SNAI1, TFAP2A, WT1, RARA, ZBTB7A, RARB, ZEB2
